C-19 steroid 1alpha-hydroxylase
Rhea reaction RHEA:50812

Enzyme classification: EC 1.14.15.19, C-19 steroid 1alpha-hydroxylase
Equation: androst-4-ene-3,17-dione + 2 reduced [2Fe-2S]-[ferredoxin] + O2 + 2 H(+) = 1alpha-hydroxyandrost-4-ene-3,17-dione + 2 oxidized [2Fe-2S]-[ferredoxin] + H2O
Left side:
- androst-4-ene-3,17-dione: CHEBI:16422; formula C19H26O2, charge 0; SMILES C[C@]12CCC(=O)C=C1CC[C@@H]1[C@@H]2CC[C@]2(C)C(=O)CC[C@@H]12
- O2 [dioxygen]: CHEBI:15379; formula O2, charge 0; SMILES O=O
- 2 x reduced [2Fe-2S]-[ferredoxin]: GENERIC:10001; reactive part [2Fe-2S](1+) (CHEBI:33738)
- 2 x H(+) [hydron]: CHEBI:15378; formula H, charge 1; SMILES [H+]
Right side:
- 1alpha-hydroxyandrost-4-ene-3,17-dione [1α-hydroxyandrost-4-ene-3,17-dione]: CHEBI:133778; formula C19H26O3, charge 0; SMILES C[C@@]12C(=CC(=O)C[C@@H]1O)CC[C@@H]1[C@@H]2CC[C@]2(C)C(=O)CC[C@@H]12
- H2O [water]: CHEBI:15377; formula H2O, charge 0; SMILES O
- 2 x oxidized [2Fe-2S]-[ferredoxin]: GENERIC:10000; reactive part [2Fe-2S](2+) (CHEBI:33737)
Reaction SMILES (left to right): [H][C@@]12CCC3=CC(=O)CC[C@]3(C)[C@@]1([H])CC[C@]1(C)C(=O)CC[C@@]21[H].S1[Fe]S[Fe+]1.S1[Fe]S[Fe+]1.O=O.[H+].[H+]>>[H][C@@]12CCC3=CC(=O)C[C@H](O)[C@]3(C)[C@@]1([H])CC[C@]1(C)C(=O)CC[C@@]21[H].S1[Fe+]S[Fe+]1.S1[Fe+]S[Fe+]1.[H]O[H]
Status: approved, chemically balanced.
Cross-references: MetaCyc RXN-17521; MetaCyc RXN-17521

Enzymes curated in Swiss-Prot (1 proteins, 1 organisms):
- Sorangium cellulosum (strain So ce56) (Polyangium cellulosum (strain So ce56)): sce1588, C-19 steroid 1alpha-hydroxylase (A9FDB7; experimental; PMID:26478560, PMID:29509407)

Literature: PMID:19696019, PMID:26478560
